Biosynthesis of biotin in Aspergillus nidulans

Organism: Aspergillus nidulans (NCBI taxon 162425)
Biosynthetic class: other
Locus: FJ430072.1
Annotation: completeness unknown, quality questionable.

Compounds
- biotin: C10H16N2O3S, 244.0882 Da; SMILES OC(=O)CCCC[C@@H]1SC[C@@H]2NC(=O)N[C@H]12; database ids npatlas:NPA013155, pubchem:171548

Genes, in cluster order
- biF (ACR44939.1): 8-amino-7-oxononanoate synthase. predicted role: biosynthetic, additional; domain order Aminotran_1_2; EC 2.3.1.47
- biA1 (ACR44941.1): truncated dethiobiotin synthetase/adenosylmethionine-8-amino-7-oxononanoate aminotransferase. EC 6.3.3.3
- biB (ACR44940.1): biotin synthase. predicted role: biosynthetic, additional; domains PF04055, PF06968; EC 2.8.1.6

References: PMID 20713166